Organism: Bacillus subtilis subsp. subtilis str. 168
Source: Abasy Atlas
Method: natural decomposition of the regulatory network into locally independent modules

Genes:
- pyrAA: carbamoyl-phosphate synthase pyrimidine-specific small chain
- pyrAB
- pyrB: aspartate carbamoyltransferase
- pyrC: dihydroorotase
- pyrD: dihydroorotate dehydrogenase B
- pyrE: orotate phosphoribosyltransferase
- pyrF: orotidine 5'-phosphate decarboxylase
- pyrK: dihydroorotate dehydrogenase B
- pyrP: uracil permease
- pyrR: bifunctional protein PyrR

Regulatory module: Module M90: 'de novo' pyrimidine nucleobase biosynthetic process
Enriched processes: 'de novo' pyrimidine nucleobase biosynthetic process (GO:0006207, q = 1.3e-05); 'de novo' UMP biosynthetic process (GO:0044205, q = 8.0e-18); carbamoyl phosphate biosynthetic process (GO:0070409, q = 4.6e-02)
